# Lysine regulon

Organism: Bacillus halodurans C-125
Source: RegPrecise 3
Regulator type: RNA regulatory element
Size: 4 genes in 4 operons
Method: comparative genomics reconstruction; positions are relative to the first gene's start codon

Regulated operons:
- lysW. Element: AAGATGGGGTAGAGG... at -322 (score 127). Genes: lysW (BH3449): Predicted lysine transporter, NhaC family.
- dapA. Element: AAGTGAGGATAGAGG... at -355 (score 127.9). Genes: dapA (BH1742): Dihydrodipicolinate synthase (EC 4.2.1.52).
- lysA. Element: GATGAGGTAGAGGTG... at -295 (score 121.7). Genes: lysA (BH1544): Diaminopimelate decarboxylase (EC 4.1.1.20).
- lysC. Element: AAGTGATGGTAGAGG... at -317 (score 116.4). Genes: lysC (BH3096): Aspartokinase (EC 2.7.2.4).

Biological process: Lysine biosynthesis
Effector: Lysine
Regulator family: RF00168
Regulog: Lysine - Bacillales
